Squalene monooxygenase (gene SQLE, UniProt Q14534, HMDBP00153, locus 8q24.1); also called SE, Squalene epoxidase

Organism: Homo sapiens
EC: 1.14.14.17
Location: Endoplasmic reticulum membrane; Multi-pass membrane protein; Multi-pass membrane protein; Microsome membrane
General function: Involved in oxidoreductase activity
Specific function: Catalyzes the first oxygenation step in sterol biosynthesis and is suggested to be one of the rate-limiting enzymes in this pathway.
Domains: Pyr_redox (PF00070), SE (PF08491)

Reactions:
Squalene + NADPH+Oxygen = (3S)-2,3-epoxy-2,3-dihydrosqualene + NADP+Water (experimental data)
Squalene + Reduced acceptor + Oxygen = (S)-2,3-Epoxysqualene + Acceptor + Water (experimental data; R02873)
reaction R02874 (experimental data)

Associated metabolites:
FAD; Squalene; Ferrocytochrome; Naftifine (PMID 11752352, 8834895, 1951574, 12499173, 3877503, 1287164); Terbinafine (PMID 12100530, 12226513, 12477372, 12963042, 14638499, 11752352, 1543672, 19874252); Butenafine (PMID 12499173, 16079485, 18624686, 17642865, 8494375, 11752352); NADPH; Oxygen; NADP; Water; (S)-2,3-Epoxysqualene; Hydrogen Ion

Pathways:
Alendronate Action Pathway (SMP00095); Atorvastatin Action Pathway (SMP00131); Cerivastatin Action Pathway (SMP00111); CHILD Syndrome (SMP00387); Cholesteryl ester storage disease (SMP00508); Chondrodysplasia Punctata II, X Linked Dominant (CDPX2) (SMP00388); Desmosterolosis (SMP00386); Fluvastatin Action Pathway (SMP00119); Hyper-IgD syndrome (SMP00509); Hypercholesterolemia (SMP00209); Ibandronate Action Pathway (SMP00079); lanosterol biosynthesis; Lovastatin Action Pathway (SMP00099); Lysosomal Acid Lipase Deficiency (Wolman Disease) (SMP00319); Mevalonic aciduria (SMP00510); Pamidronate Action Pathway (SMP00117); Pravastatin Action Pathway (SMP00089); Risedronate Action Pathway (SMP00112); Rosuvastatin Action Pathway (SMP00092); Simvastatin Action Pathway (SMP00082); Smith-Lemli-Opitz Syndrome (SLOS) (SMP00389); Steroid Biosynthesis (SMP00023); Wolman disease (SMP00511); Zoledronate Action Pathway (SMP00107)

Gene Ontology:
Biological process: response to organic substance; cellular aromatic compound metabolic process; cholesterol biosynthetic process
Cellular component: integral to membrane; endoplasmic reticulum membrane
Component: membrane part; cell part; integral to membrane; intrinsic to membrane
Function: squalene monooxygenase activity; binding; catalytic activity; nucleoside binding; purine nucleoside binding; adenyl nucleotide binding; oxidoreductase activity; fad or fadh2 binding; monooxygenase activity
Molecular function: squalene monooxygenase activity; flavin adenine dinucleotide binding
Process: metabolic process; oxidation reduction

References:
PMID 17974005, PMID 9286711, PMID 16421571, PMID 8626488